Candidate Homo sapiens genes, from OCR of the figure and alias matching: CXCR4, TEC

Caption: Regulatory Mechanisms of Angiogenesis Following AKI. Following AKI, hypoxia and inflammation initiate angiogenesis. This process is governed by a network of key signaling pathways: the SDF-1/CXCR4 axis mobilizes endothelial progenitor cells (EPCs); macrophage polarization from the M1 to M2 phenotype is critical for repair; the Ang/Tie2 axis controls vessel maturation; and Notch signaling ensures orderly sprouting. Successful coordination of these events promotes adaptive repair and restores renal function. Conversely, dysregulation—marked by persistent inflammation, failed pericyte recruitment, and fibroblast activation—leads to a maladaptive response, resulting in aberrant vasculature and driving renal fibrosis
Paper: Molecular mechanisms and therapeutic advances of peritubular capillary neogenesis in acute kidney injury. Yuming Ding, et al. Front Mol Biosci. 2025;12(NA). PMC12404958, F4
Pathway figure: Regulatory Mechanisms of Angiogenesis Following AKI
